Relations of Homo sapiens SUV39H1 in Recon X, through Pathway Commons
Pathway Commons derived these pairs by rule from the database's reactions. Any PMIDs belong to those reactions, and may not test the pair.

SUV39H1 catalyses a step that follows the step catalysed by DOT1L [PMID 14765126]; EHMT1 [PMID 14765126]; EHMT2 [PMID 14765126]; KMT5A [PMID 14765126]; SETD7 [PMID 14765126]; SETDB1 [PMID 14765126]; SETDB2 [PMID 14765126]; SUV39H2 [PMID 14765126].
SUV39H1 catalyses a step that precedes the step catalysed by DOT1L [PMID 14765126]; EHMT1 [PMID 14765126]; EHMT2 [PMID 14765126]; KMT5A [PMID 14765126]; SETD7 [PMID 14765126]; SETDB1 [PMID 14765126]; SETDB2 [PMID 14765126]; SUV39H2 [PMID 14765126].
SUV39H1 controls consumption of Peptidyl-L-lysine [PMID 14765126]; Protein N6,N6-dimethyl-L-lysine [PMID 14765126]; S-adenosyl-L-methionine [PMID 14765126].
SUV39H1 controls production of Protein N6,N6,N6-trimethyl-L-lysine [PMID 14765126]; Protein N6,N6-dimethyl-L-lysine [PMID 14765126]; S-adenosyl-L-homocysteine [PMID 14765126].